# Fur regulon

Organism: Serratia proteamaculans 568
Source: RegPrecise 3
Regulator type: Transcription factor
Regulation mode: repressor (activator)
Size: 70 genes in 36 operons
Method: comparative genomics reconstruction; positions are relative to the first gene's start codon

Regulated operons:
- adhE. Sites: GTTATCAAGAATGATTCTC at -330 (score 3.9); AAGAATGATTCTCAAAAAC at -324 (score 4.2). Genes: adhE (Spro_2704): iron-containing aldehyde-alcohol dehydrogenase.
- cjrB. Site: ACAAATGATTATCATTAGC at -64 (score 4.9). Genes: cjrB (Spro_3468): TonB family protein.
- cjrA. Sites: GCAAATGATAATTATTATC at -51 (score 5.1); GATAATTATTATCTATAAT at -45 (score 4.2). Genes: cjrA (Spro_3469): putative lipoprotein of unknown function DUF399.
- Spro_1844. Sites: CTAAACAATAACCATTATC at -114 (score 4.1); AATAACCATTATCATTTCC at -108 (score 4.6). Genes: Spro_1844: lipoprotein.
- Spro_0923-Spro_0924. Site: AATAATATTTATTGTTATC at -93 (score 4.3). Genes: Spro_0923: major facilitator superfamily MFS_1; Spro_0924: FAD-binding 9 siderophore-interacting domain protein.
- Spro_3495-fhuE. Sites: GATATTGATATTAATTATC at -66 (score 4.9); GATATTAATTATCAATATC at -60 (score 5.1); AATTATCAATATCATTAGC at -54 (score 4.5). Genes: Spro_3495: putative receptor; fhuE (Spro_3496): TonB-dependent siderophore receptor.
- Spro_3494. Sites: GATATTGATAATTAATATC at -245 (score 5); GATAATTAATATCAATATC at -239 (score 4.9); TGTAATGATTTTCATTTCG at -105 (score 4). Genes: Spro_3494: TonB-dependent siderophore/colicin receptor.
- Spro_2178. Sites: AAATATGATAATGATTATC at 24 (score 4.8); GATAATGATTATCATTCAA at 30 (score 5). Genes: Spro_2178: hypothetical protein.
- ftnA. Sites: GAAAATAGTTATCATAATT at -174 (score 4.5); AGTTATCATAATTATTTAA at -168 (score 4). Genes: ftnA (Spro_1942): ferritin.
- yiuB-yiuC. Sites: ATGATTGATAAGTATTATC at -108 (score 4.2); GATAAGTATTATCGTTTGC at -102 (score 4.2). Genes: yiuB (Spro_3222): ferric-enterobactin ABC-transporter, permease component; yiuC (Spro_3221): ferric-enterobactin ABC transporter ATP-binding protein.
- Spro_3979-Spro_3978-Spro_3977-Spro_3976. Sites: GCTTATAATAATTATTATC at -60 (score 4.7); AATAATTATTATCGTTTAC at -54 (score 4.7). Genes: Spro_3979: TonB-dependent siderophore receptor; Spro_3978: iron-hydroxamate transporter ATP-binding subunit; Spro_3977: iron-hydroxamate transporter substrate-binding subunit; Spro_3976: iron-hydroxamate transporter permease subunit.
- fepB. Sites: CTGTATAATAATGATTATC at -167 (score 4.1); AATAATGATTATCATTTGT at -161 (score 5). Genes: fepB (Spro_3422): ferric enterobactin (enterochelin) binding protein; periplasmic component.
- Spro_4628-Spro_4629-Spro_4630. Sites: GAATACGATAATGATTCTC at -155 (score 4.3); GATAATGATTCTCACTATT at -149 (score 4.9). Genes: Spro_4628: ferrous iron transport protein A; Spro_4629: ferrous iron transport protein B; Spro_4630: ferrous iron transport protein C.
- fepD-fepG-fepC. Sites: AATAATGATAATAAAACTC at -48 (score 4.4); GATAATAAAACTCATTTAT at -42 (score 4.4). Genes: fepD (Spro_3424): iron-enterobactin (enterochelin) ABC transporter membrane protein; fepG (Spro_3425): iron-enterobactin (enterochelin) ABC transporter membrane protein; fepC (Spro_3426): iron-enterobactin (enterochelin) ABC transport ATPase.
- yncE. Site: AATAATGATTACTATTCTC at -143 (score 4.8). Genes: yncE (Spro_0586): putative receptor, ATP binding.
- ybdA. Sites: ATAAATGAGTTTTATTATC at -112 (score 4.4); GAGTTTTATTATCATTATT at -106 (score 4.4). Genes: ybdA (Spro_3423): enterobactin exporter EntS, MFS family.
- hmsT. Site: GATAATGAGAACTAATATC at -243 (score 4.6). Genes: hmsT (Spro_0645): diguanylate cyclase, involved in hemin storage.
- sitA-sitB-sitC-sitD. Sites: GATATTGATAATCATTTTC at -41 (score 5.4); GATAATCATTTTCATTTGA at -35 (score 4.6). Genes: sitA (Spro_2133): iron ABC transporter, periplasmic substrate-binding protein; sitB (Spro_2132): ATP-binding protein for iron and manganese ABC transporter; sitC (Spro_2131): iron ABC transporter, membrane protein; sitD (Spro_2130): iron ABC transporter, membrane protein.
- gpmA. Site: TATAATGATTTTCGTTATC at -51 (score 4.9). Genes: gpmA (Spro_1288): phosphoglyceromutase 1.
- hemP-hemR-hemS-hemT-hemU-hemV. Sites: TCACATGATAATGATTCTC at -68 (score 4); GATAATGATTCTCACTTTG at -62 (score 4.6). Genes: hemP (Spro_2170): hemin uptake protein; hemR (Spro_2169): TonB-dependent outer membrane hemin receptor; hemS (Spro_2168): hemin transport protein; hemT (Spro_2167): hemin ABC transporter, substrate-binding protein; hemU (Spro_2166): hemin transport ABC permease protein; hemV (Spro_2165): hemin transport system ATP-binding protein.
- sufA-sufB-sufC-sufD-sufS-sufE. Sites: TGAAGTGATAATCGTTATC at -77 (score 4.4); GATAATCGTTATCACTAAC at -71 (score 4.7). Genes: sufA (Spro_2179): scaffold protein for iron-sulfur cluster assembly; sufB (Spro_2180): FeS assembly protein; sufC (Spro_2181): FeS assembly ATPase; sufD (Spro_2182): FeS assembly protein; sufS (Spro_2183): Selenocysteine lyase; sufE (Spro_2184): cysteine desulfuration protein.
- yjjZ. Site: GATATTAGTTCTCATTATC at -39 (score 4.7). Genes: yjjZ (Spro_0646): putative membrane protein.
- yncD. Sites: GTTAATTAAAATCAATAGT at -150 (score 4.1); GCTAACTATTTTCATTTTT at -96 (score 4.2). Genes: yncD (Spro_2926): TonB-dependent siderophore outer membrane receptor.
- yhhY. Sites: CGCAATAATAATCATTATC at -128 (score 4.6); AATAATCATTATCATTCGT at -122 (score 4.7). Genes: yhhY (Spro_4654): GCN5-related N-acetyltransferase.
- viuB. Site: GCAAACAATTCTCATTATC at -65 (score 4.5). Genes: viuB (Spro_2919): FAD-binding 9 siderophore-interacting domain protein.
- foxR. Sites: GATAAAGATAATAATTATC at -140 (score 4.9); GATAATAATTATCATTAAT at -134 (score 5.2). Genes: foxR (Spro_2736): TonB-dependent siderophore receptor.
- yijD-ycdO-ycdB. Site: CAGAATGATAATCACTATC at -109 (score 4.8). Genes: yijD (Spro_2929): iron permease FTR1; ycdO (Spro_2928): Ferrous ion transport periplasmic protein; ycdB (Spro_2927): Dyp-type peroxidase.
- Spro_3421-Spro_3420-Spro_3419-Spro_3418. Sites: ACAAATGATAATCATTATT at -56 (score 5); GATAATCATTATTATACAG at -50 (score 4.1). Genes: Spro_3421: isochorismate synthetase, siderophore biosynthesis; Spro_3420: 2,3-dihydroxybenzoate-AMP ligase component of enterobactin synthase complex; Spro_3419: enterobactin synthetase component B (isochorismatase); Spro_3418: 2,3-dihydro-2,3-dihydroxybenzoate dehydrogenase, enterochelin biosynthesis.
- mntH. Sites: GCACTTGATAATTATTATC at -66 (score 4.3); GATAATTATTATCATTTAC at -60 (score 5.2). Genes: mntH (Spro_3415): Mn2+/Fe2+ transporter, NRAMP family.
- sodA. Sites: GGCATTGATAATCATTTTC at -105 (score 4.7); GATAATCATTTTCAATATC at -99 (score 5). Genes: sodA (Spro_0081): manganese/iron superoxide dismutase.
- exbB-exbD. Site: AATAATGAGAACTACTATC at -94 (score 4.4). Genes: exbB (Spro_4211): TonB-dependent siderophore transporter component ExbB; exbD (Spro_4210): TonB-dependent siderophore transporter component ExbD.
- ubiF. Sites: GATATTGATAATCATTATC at -74 (score 5.5); GATAATCATTATCAATATT at -68 (score 5.1). Genes: ubiF (Spro_1429): flavoprotein monooxygenase.
- iroN. Sites: ACTATTGATAATTATTTGC at -260 (score 4.4); GATAATTATTTGCGTTTGC at -254 (score 4.1). Genes: iroN (Spro_3430): TonB-dependent siderophore receptor.
- Spro_1015-Spro_1016. Site: GCTAATGAGAGTGATTATC at -52 (score 4.3). Genes: Spro_1015: iron(III) ABC transporter, periplasmic protein; Spro_1016: TonB-dependent siderophore receptor.
- iucA-iucB-iucC-iucD-iutA. Sites: GATAACAATAAATATTATT at -63 (score 4.2); TGATATAAGAATCATTCTC at -45 (score 4.1). Genes: iucA (Spro_0922): aerobactin synthetase (subunit alpha); iucB (Spro_0921): acetyl CoA:N6-hydroxylsyine acetyl transferase, siderophore biosynthesis; iucC (Spro_0920): aerobactin synthetase (subunit beta); iucD (Spro_0919): L-lysine 6-monooxygenase (NADPH), siderophore biosynthesis; iutA (Spro_0918): TonB-dependent siderophore receptor.
- Spro_2539. Sites: ATTAATAAAAATTATTATC at -91 (score 4.7); AAAAATTATTATCATTTGC at -85 (score 4.8). Genes: Spro_2539: iron(III) ABC transporter, binding protein.

Biological process: Iron homeostasis
Effector: Iron ion, (Fe2+)
Regulator family: FUR
Regulator locus tag: Spro_1236
Regulog: Fur - Enterobacteriales
